RHEA:40219: malonyl-CoA + H2O = malonate + CoA + H(+)

Left side:
- malonyl-CoA [malonyl-CoA(5−)]: CHEBI:57384; formula C24H33N7O19P3S, charge -5; SMILES CC(C)(COP(=O)([O-])OP(=O)([O-])OC[C@H]1O[C@@H](n2cnc3c(N)ncnc32)[C@H](O)[C@@H]1OP(=O)([O-])[O-])[C@@H](O)C(=O)NCCC(=O)NCCSC(=O)CC(=O)[O-]
- H2O [water]: CHEBI:15377; formula H2O, charge 0; SMILES O
Right side:
- malonate [malonate(2−)]: CHEBI:15792; formula C3H2O4, charge -2; SMILES O=C([O-])CC(=O)[O-]
- CoA [coenzyme A(4−)]: CHEBI:57287; formula C21H32N7O16P3S, charge -4; SMILES CC(C)(COP(=O)([O-])OP(=O)([O-])OC[C@H]1O[C@@H](n2cnc3c(N)ncnc32)[C@H](O)[C@@H]1OP(=O)([O-])[O-])[C@@H](O)C(=O)NCCC(=O)NCCS
- H(+) [hydron]: CHEBI:15378; formula H, charge 1; SMILES [H+]
Reaction SMILES (left to right): CC(C)(COP(=O)([O-])OP(=O)([O-])OC[C@H]1O[C@@H](N2C=NC3=C2N=CN=C3N)[C@H](O)[C@@H]1OP(=O)([O-])[O-])[C@@H](O)C(=O)NCCC(=O)NCCSC(=O)CC(=O)[O-].[H]O[H]>>O=C([O-])CC(=O)[O-].CC(C)(COP(=O)([O-])OP(=O)([O-])OC[C@H]1O[C@@H](N2C=NC3=C2N=CN=C3N)[C@H](O)[C@@H]1OP(=O)([O-])[O-])[C@@H](O)C(=O)NCCC(=O)NCCS.[H+]
Status: approved, chemically balanced.
Gene Ontology function: GO:0016289 acyl-CoA hydrolase activity
Specific form of: an acyl-CoA + H2O = a carboxylate + CoA + H(+) (RHEA:70423)

Enzymes curated in Swiss-Prot (3 proteins, 3 organisms):
- Mus musculus (Mouse): Acot8, Acyl-coenzyme A thioesterase 8 (P58137; physiological direction left-to-right; experimental; PMID:11673457, PMID:16141203)
- Homo sapiens (Human): ACOT8, Acyl-coenzyme A thioesterase 8 (O14734; physiological direction left-to-right; by similarity)
- Rattus norvegicus (Rat): Acot8, Acyl-coenzyme A thioesterase 8 (Q8VHK0; physiological direction left-to-right; by similarity)

Literature: PMID:16141203
